LRRC40 (leucine rich repeat containing 40)
Signalling relations curated in SPIKE. Organism: Homo sapiens.

- Interacts with: HLA-B (Y2H) [PMID 17145710]